Pathway figure: Cancer metastasis and TGFB signaling
Paper: On-Target Anti-TGF-β Therapies Are Not Succeeding in Clinical Cancer Treatments: What Are Remaining Challenges?. Adilson Fonseca Teixeira, et al. Front Cell Dev Biol. 2020;8:605. PMC7360684, F1
Candidate Homo sapiens genes, from OCR of the figure and alias matching: CDH1, TGFB1, TGFB2, TGFB3, MET, CDH2

Caption: Cancer metastasis and TGF-β signaling. Cancer cells alter their morphology through epithelial-mesenchymal transition (EMT) induced by TGF-β signaling pathway activity, increasing their migratory potential. Invading the basement membrane and the extracellular matrix, tumor cells reach the vasculature (blood or lymph vessels) and become circulating tumor cells (CTCs) after intravasation. Gradually, the magnitudes of TGF-β signaling increase dramatically to enable the EMT-invasion processes. Cancer cells reach a secondary site after extravasation. Following TGF-β signaling reduction and consequent mesenchymal-epithelial transition (MET), cancer cells colonization proceeds to the growth of a metastatic lesion. Anti-TGF-β therapies administered in early stage cancers, before initial invasion, would inhibit metastasis by avoiding EMT. The same strategies used to treat late-stage cancers would also induce MET and seeding of secondary tumors.
